Possible Homo sapiens genes, matched automatically to the figure's text: SMPD3, RALA, RALB, GDF1, RNH1, PPP1R13L, SHC3, RHO, RHOD, RHOA, RHOB, RHOC

Caption: The biogenesis of extracellular vesicles (EVs). Exosomes and ectosomes are two types of EVs secreted by cells. Exosomes (~30–200 nm in diameter) originate from the endosomal pathway and are secreted by the fusion of multivesicular bodies (MVBs) with the plasma membrane. Ectosomes (size range ~50–500 nm) are generated by the direct outward budding of the plasma membrane. The budding of EVs involves a variety of mechanisms, and is a combination of one or more of the following mechanisms: endosomal sorting complexes required for transport (ESCRT) complex, neutral sphingomyelinase 2 (nSMase2) generating ceramide, GTPase Ral, and the Rho family. However, specific biogenesis mechanisms are not yet clearly known. EVs are highly heterogeneous population. The cargos of EVs contain different types of cell surface proteins, intracellular protein, genetic materials [such as DNAs, messenger RNAs (mRNAs), and miRNAs], and lipid.
Paper: Extracellular Vesicles in Non-alcoholic Fatty Liver Disease and Alcoholic Liver Disease. Dongqing Wu, et al. Front Physiol. 2021;12:707429. PMC8316622, F1
Pathway figure: Extracellular Vesicles in Non-alcoholic Fatty Liver Disease and Alcoholic Liver Disease
